Organism: Mus musculus
Source: PhosphoSitePlus regulatory sites

Modified sites with a known effect (3):
- K256 acetylation: STKNTILkAYDGRFK | domain Iso_dh | function: protein stabilization; enzymatic activity, inhibited; protein conformation | note: K256Q mutant had lower activity than WT-pocket size decreased | PMID 28852116
- R353 dimethylation: AAHGTVTrHYREHQK | function: enzymatic activity, induced | process: cell growth, induced | protein binding: IDH2 (induced) | note: IDH2 enhances B cell proliferation and antibody secretion ; PRMT1 promotes the dimerization of IDH2 | PMID 37735873
- K413 acetylation: VESGAMTkDLAGCIH | domain Iso_dh | function: enzymatic activity, inhibited | PMID 36654268

Protein: Idh2 (isocitrate dehydrogenase 2 (NADP+), mitochondrial)
Protein type: Carbohydrate Metabolism - citrate (TCA) cycle; EC 1.1.1.42; Mitochondrial; Other Amino Acids Metabolism - glutathione; Oxidoreductase
UniProt: P54071
